Type: protein
Organism: Homo sapiens

Targets:
1. [this protein] up-regulates the activity of PPARG by dephosphorylation. PMID 23320500
2. [this protein] down-regulates the activity of CDK2 by dephosphorylation. PMID 20538721
3. [this protein] down-regulates the activity of DYRK1A by dephosphorylation at Ser258. PMID 33380426
4. [this protein] down-regulates IKBKB by dephosphorylation at Ser177, Ser181. PMID 18930133
5. [this protein] down-regulates the activity of IKBKB by dephosphorylation at Ser177, Ser181. PMID 18930133
6. [this protein] down-regulates the activity of MAP3K7 by dephosphorylation. PMID 11104763
7. [this protein] down-regulates the activity of MPRIP by dephosphorylation. PMID 25751141
8. [this protein] down-regulates the activity of PAX2 by dephosphorylation. PMID 25631048
9. [this protein] down-regulates the activity of TBK1 by dephosphorylation. PMID 22750291
10. [this protein] acts, with unknown effect, on CDK9 by dephosphorylation at Thr186. PMID 18829461

Regulator: PPM1B
Identifier: O75688
Protein name: Protein phosphatase 1B